Chloroacetic acid (cpd04135) in ModelSEED biochemistry

formula C2H2ClO2, charge -1, mass 93.0; SMILES O=C([O-])CCl; InChIKey FOCAUTSVDIKZOP-UHFFFAOYSA-M

Synonyms: 2-chloroacetate; Chloroacetic acid ion(1-); Chloroethanoic acid; chloroacetate; chloroacetate anion; chloroacetate(1-); mono-chloroacetate; monochloroacetate anion

KEGG C06755; MetaCyc CHLOROACETIC-ACID; ChEBI 23123

Formed in:
- H2O + NAD + 2-Chloroethanal => NADH + 2 H+ + Chloroacetic acid (rxn03598, EC 1.2.1.-, 1.2.1.3)
- H2O + 2-Chloro-3-oxoadipate => Succinate + H+ + Chloroacetic acid (rxn04670)
- H2O + Cl- + Chloroacetyl chloride => H+ + Chloroacetic acid (rxn04899)
- 2-Chloro-3-oxoadipate => Succinate + Chloroacetic acid (rxn07171)
- H2O + Chloroacetyl chloride => Chloroacetic acid (rxn07182)
- H2O + 2-chloro-N-(2,6-diethylphenyl)acetamide <=> H+ + Chloroacetic acid + DEA (rxn47886)
- H2O + NADP + 2-Chloroethanal => NADPH + 2 H+ + Chloroacetic acid (rxn55222)
Consumed in:
- H2O + Chloroacetic acid <=> H+ + Cl- + Glycolate (rxn03599, EC 3.8.1.2, 3.8.1.3)